SOX11
Type: protein
Organism: Homo sapiens
Identifier: P35716
Protein name: Transcription factor SOX-11

Curated causal relations that act on it:
miR-508-5p (microRNA) destabilizes SOX11 by post transcriptional regulation.
  Evidence (PMID 39873049; Homo sapiens, HEK-293T cell): MiR-508-5p downregulation significantly increased SOX11; a dual luciferase reporter assay provided evidence for their direct targeting.

CHD8 (ATP-dependent chromatin remodeler CHD8) down-regulates the quantity of SOX11 by transcriptional regulation.
  Evidence (PMID 32839322; Mus musculus): Many of the most significantly up-regulated genes in Chd8+/− and Chd8−/− NPCs are involved in later stages of neuronal development, including Ascl1 [a central driver of neural reprogramming (29)], Dcx, Map2, Nefm, Neurod4, and Neurog1 (Fig. 2 E and F). Additionally, we found that Sox3 is derepressed in both Chd8+/− and Chd8−/− NPCs, and several other Sox TF members (Sox2, Sox7, and Sox11) became derepressed in the Chd8−/− cells